EIF2AK2 (Homo sapiens): relations recorded in HumanCyc
These relations were computed from reaction records, so a cited paper may support only one of the underlying steps.

EIF2AK2 catalyses a step that follows the step catalysed by OGA [PMID 11788610].